Tacrine
Mus musculus, Comparative Toxicogenomics Database, MeSH D013619

Tacrine results in increased expression of protein:
- Chrna4, Chrnb2 (PMID 8930989)
- Bcl2 (PMID 12579951)
- Chat (PMID 15990178)

Tacrine results in decreased activity of protein:
- Ache (PMID 15990178)
- Bche (PMID 18656440)

Interactions in context:
- Tacrine inhibits the reaction [Scopolamine results in increased expression of ACHE protein] (PMID 31077737)
- Tacrine inhibits the reaction [Staurosporine results in increased expression of BAX protein] (PMID 12579951)
- [Tacrine co-treated with Scopolamine] results in increased expression of BDNF protein (PMID 31077737)
- Tacrine inhibits the reaction [Scopolamine results in decreased expression of BDNF protein] (PMID 26408985)
- Tacrine inhibits the reaction [Scopolamine results in decreased activity of CAT protein] (PMID 31077737)
- Mecamylamine inhibits the reaction [Tacrine results in increased expression of CHRNA4 protein] (PMID 8930989)
- Mecamylamine inhibits the reaction [Tacrine results in increased expression of CHRNB2 protein] (PMID 8930989)
- Tacrine inhibits the reaction [Scopolamine results in decreased phosphorylation of CREB1 protein] (PMID 31077737)
- Tacrine inhibits the reaction [Scopolamine results in decreased activity of GSR protein] (PMID 26408985)
- Tacrine inhibits the reaction [Scopolamine results in decreased expression of IL10 protein] (PMID 31077737)
- Tacrine inhibits the reaction [Scopolamine results in increased expression of IL1B protein] (PMID 31077737)
- Tacrine inhibits the reaction [Scopolamine results in increased expression of IL6 protein] (PMID 31077737)
- Tacrine inhibits the reaction [Scopolamine results in increased expression of NOS2 protein] (PMID 31077737)
- [Tacrine co-treated with Scopolamine] results in increased phosphorylation of NTRK2 protein (PMID 31077737)
- Tacrine inhibits the reaction [Scopolamine results in increased expression of PTGS2 protein] (PMID 31077737)
- Tacrine inhibits the reaction [Scopolamine results in increased expression of TNF protein] (PMID 31077737)

Effects on cell and tissue processes:
- Tacrine inhibits the reaction [Staurosporine results in increased apoptotic DNA fragmentation], in Neurons, Neuroglia, Hybrid Cells, Cell Line, Tumor (PMID 12579951)
- Tacrine inhibits the reaction [Staurosporine results in increased apoptotic process], in Neurons, Neuroglia, Hybrid Cells, Cell Line, Tumor (PMID 12579951)
- Tacrine inhibits the reaction [Scopolamine results in decreased glutathione biosynthetic process], in Brain (PMID 26408985)
- Tacrine inhibits the reaction [Scopolamine results in decreased glutathione peroxidase activity], in Brain (PMID 26408985)
- Tacrine inhibits the reaction [Scopolamine results in decreased glutathione peroxidase activity], in Hippocampus (PMID 31077737)
- Tacrine affects the reaction [Scopolamine affects learning or memory] (PMID 31077737)
- Tacrine inhibits the reaction [[Scopolamine results in increased lipid catabolic process] which results in increased abundance of Malondialdehyde], in Hippocampus (PMID 31077737)
- Tacrine inhibits the reaction [Scopolamine results in decreased superoxide dismutase activity], in Hippocampus (PMID 31077737)
